CTBP2P7 (Homo sapiens): relations recorded in Comparative Toxicogenomics Database

CTBP2P7 is affected by aristolochic acid A [PMID 33212167].